Caption: Hypothetic mechanism of nonalcoholic fatty liver disease/nonalcoholic steatohepatitis (NAFLD/NASH) progression. Excessive intake of excess calories and fat results in accumulation of triglycerides, total cholesterol, and free fatty acids, inducing hepatic steatosis. The overload of liver lipids enhances lipid peroxidation, which induces the production of reactive oxygen species and steatohepatitis. Hepatic inflammation activates the mitogen-activated protein kinase pathway and nuclear factor-κB, resulting in insulin resistance. Insulin resistance also promotes de novo lipogenesis, forcing the healthy liver to develop NASH. The inflammation also recruits Kupffer cells and polarizes M1 macrophages, activating hepatic stellate cells and finally leading to liver fibrosis. TG, triglycerides; TC, total cholesterol; FFA, free fatty acids; MAPK, mitogen-activated protein kinase; NF-κB, nuclear factor-κB.
Paper: Micronutrient Antioxidants and Nonalcoholic Fatty Liver Disease. Guanliang Chen, et al. Int J Mol Sci. 2016 Sep;17(9):1379. PMC5037659, F1
Pathway figure: Hypothetic mechanism of nonalcoholic fatty liver disease/nonalcoholic steatohepatitis (NAFLD/NASH) progression
